Pathway figure: Schematic model of AngII-induced and mechanical stress-induced signaling pathway in vascular smooth muscle caveolae
Paper: Pathophysiological Role of Caveolae in Hypertension. Xiaoming Lian, et al. Front Med (Lausanne). 2019;6:153. PMC6635557, F3
Candidate Homo sapiens genes, from OCR of the figure and alias matching: CAV1, CAV3, EGFR

Caption: Schematic model of AngII-induced and mechanical stress-induced signaling pathway in vascular smooth muscle caveolae. Caveolae model modified from Matthäus et al. (). Left: Ang II induces rapid translocation of AT1R to caveolae, AT1R and Caveolin 1 associate with each other. Caveolin 3 accompanies with AT1R. Right: Mechanical stress induces translocation of Caveolin 1 to non-caveolar sites and is associated with β1-integrins/Fyn/Shc to activate ERK signaling pathway. Cav1, Caveolin 1; Cav3, Caveolin 3; AngII, Angiotensin II; AT1R, AngII type1 receptor; ERK, extracellular signal-regulated kinase; Ca2+-permeable ion channels, such as TRPC, transient receptor potential channels, and EGFR, epidermal growth factor receptor.
